Pathway figure: Mechanism of synergistic action of VCN-2 and docetaxel (DTL)
Paper: Targeting the mercapturic acid pathway and vicenin-2 for prevention of prostate cancer. Sharad S Singhal, et al. Biochim Biophys Acta. ;1868(1):167-175. PMC5638116, F2
Automatic matches of the figure's words to Homo sapiens gene names (unchecked): EGFR, IGF1R, CDK1, BAX, PCNA, CCNB1, CCND1, CDK4, SHH, CYP3A4
